Pathway figure: Scheme of testing heterologous proteins for amyloidogenicity in yeast
Paper: Functional Mammalian Amyloids and Amyloid-Like Proteins. Maria S. Rubel, et al. Life (Basel). 2020 Sep;10(9):156. PMC7555005, F4
Possible Homo sapiens genes, matched automatically to the figure's text: CTNNBL1, MAP6

Caption: A scheme of testing heterologous proteins for amyloidogenicity in yeast. Yeast strain contains an ade1-14 (UGA) reporter, allowing the detection of the Sup35 prion ([PSI+]) due to translational readthrough. (a) Overexpression of Sup35 PrD alone or in fusion to non-amyloidogenic protein (PrD-NAP) does not lead to efficient nucleation of the [PSI+] prion in the [pin−] cells yeast lacking any known pre-existing prions. Respectively, there is no growth on the medium lacking adenine, and red color is detected on complete (YPD) medium due to the accumulation and polymerization of an intermediate in the adenine biosynthetic pathway. (b) An amyloidogenic protein (AP) attached to Sup35 PrD forms an amyloid aggregate in yeast, thus bringing together the Sup35 PrD regions and facilitating the conversion of these regions into a cross-β nucleus. Complete Sup35 protein, present in the same cell, is then immobilized into such a nucleus via the PrD-PrD interaction, and converted into a prion form, thus producing the [PSI+] prion and allowing for a phenotypic detection. Respectively, there is growth on the medium lacking adenine, and a whitish color is detected on YPD medium.
